MNXR118715: 3-oxo-lesqueroloyl-CoA synthase

Reaction: malonyl-CoA + (12R)-hydroxy-(9Z)-octadecenoyl-CoA + H(+) = CO2 + 3-oxo-lesqueroloyl-CoA + CoA
Mass and charge balanced.
Compounds:
- malonyl-CoA (MNXM1106093; chebi:57384), C24H33N7O19P3S, charge -5, SMILES CC(C)(COP(=O)([O-])OP(=O)([O-])OC[C@H]1O[C@@H](N2C=NC3=C2N=CN=C3N)[C@H](O)[C@@H]1OP(=O)([O-])[O-])[C@@H](O)C(=O)NCCC(=O)NCCSC(=O)CC(=O)[O-]
- (12R)-hydroxy-(9Z)-octadecenoyl-CoA (MNXM147608; chebi:139559), C39H64N7O18P3S, charge -4, SMILES CCCCCC[C@@H](O)C/C=C\CCCCCCCC(=O)SCCNC(=O)CCNC(=O)[C@H](O)C(C)(C)COP(=O)([O-])OP(=O)([O-])OC[C@H]1O[C@@H](N2C=NC3=C2N=CN=C3N)[C@H](O)[C@@H]1OP(=O)([O-])[O-]
- H(+) (MNXM1; mnx:PROTON), H, charge 1, SMILES [H+]
- CO2 (MNXM13; chebi:16526), CO2, charge 0, SMILES O=C=O
- 3-oxo-lesqueroloyl-CoA (MNXM147800; metacycM:CPD-15368), C41H66N7O19P3S, charge -4, SMILES CCCCCC[C@@H](O)C/C=C\CCCCCCCC(=O)CC(=O)SCCNC(=O)CCNC(=O)[C@H](O)C(C)(C)COP(=O)([O-])OP(=O)([O-])OC[C@H]1O[C@@H](N2C=NC3=C2N=CN=C3N)[C@H](O)[C@@H]1OP(=O)([O-])[O-]
- CoA (MNXM727276; chebi:57287), C21H32N7O16P3S, charge -4, SMILES CC(C)(COP(=O)([O-])OP(=O)([O-])OC[C@H]1O[C@@H](N2C=NC3=C2N=CN=C3N)[C@H](O)[C@@H]1OP(=O)([O-])[O-])[C@@H](O)C(=O)NCCC(=O)NCCS
EC numbers: 2.3.1.199 (very-long-chain 3-oxoacyl-CoA synthase)

The same reaction in each source database:
- MetaCyc RXN-14492 (3-oxo-lesqueroloyl-CoA synthase): malonyl-CoA + ricinoleoyl-CoA + H+ => 3-oxo-lesqueroloyl-CoA + coenzyme A + CO2
- ModelSEED rxn44663 (3-oxo-lesqueroloyl-CoA synthase): H+ + Malonyl-CoA + 12-hydroxy-9-octadecenoyl-CoA = CoA + CO2 + 3-oxo-lesqueroloyl-CoA
